Cnp (MGI:MGI:88437)
Organism: Mus musculus
Type: Gene Ontology causal activity model

Annotated activities:
- Cnp has 2',3'-cyclic-nucleotide 3'-phosphodiesterase activity [PMID 12590258]
- Cnp acts causally upstream of or within axonogenesis [PMID 12590258]
- Cnp acts causally upstream of or within adult locomotory behavior [PMID 12590258]
- Cnp acts causally upstream of or within oligodendrocyte differentiation [PMID 19139271]
- Cnp acts causally upstream of or within response to toxic substance [PMID 20578039]
Other statements:
- Cnp (located in cytoplasm) [PMID 29350434]
- Cnp (located in membrane) [PMID 12590258]
- Cnp (located in myelin sheath) [PMID 24101522]